S15 regulon
Edwardsiella tarda EIB202, RegPrecise 3

Biological process: Ribosome biogenesis
Regulator family: RF00114
Regulog: S15 - Enterobacteriales
Regulator type: RNA regulatory element
Size: 1 genes in 1 operons
Method: comparative genomics reconstruction; positions are relative to the first gene's start codon

Regulated operons:
- rpsO. Element: TGGGTTGCTGAATTA... at -62 (score 109.7). Genes: rpsO (ETAE_0408): SSU ribosomal protein S15p (S13e).
